Organism: Variovorax paradoxus (strain S110)

Member: 2-dehydro-3-deoxyphosphooctonate aldolase, gene kdsA (Vapar_3444), UniProt C5CSV4, EC 2.5.1.55
  D-arabinose 5-phosphate + phosphoenolpyruvate + H2O = 3-deoxy-alpha-D-manno-2-octulosonate-8-phosphate + phosphate [RHEA:14053]
  Location: Cytoplasm
  Evidence for the pathway: by sequence model
Member: 3-deoxy-manno-octulosonate cytidylyltransferase, gene kdsB (Vapar_2639), UniProt C5CKW0, EC 2.7.7.38
  3-deoxy-alpha-D-manno-oct-2-ulosonate + CTP = CMP-3-deoxy-beta-D-manno-octulosonate + diphosphate [RHEA:23448]
  Location: Cytoplasm
  Function: Activates KDO (a required 8-carbon sugar) for incorporation into bacterial lipopolysaccharide in Gram-negative bacteria.
  Evidence for the pathway: by sequence model

Pathway: lipopolysaccharide biosynthesis (bacterial outer membrane biogenesis) in Variovorax paradoxus (strain S110).
